Possible Homo sapiens genes, matched automatically to the figure's text: RPIA, PGLS, PGD, RPE, GLYCTK, GPI, CDIPT, ACLY, ELOVL2, CERS4, ACOT2, ACD, ACAT2, HMGCS2, LSS, SMO

Caption: The glycolysis, pentose phosphate pathway, fatty acid synthesis, tricarboxylic acid cycle, malate/pyruvate cycle, sterol, glycerophospholipid, sphingolipid and glycerolipid synthesis pathways are outlined. Lipids detected by lipidomics are highlighted in yellow. Enzyme names are indicated and followed in parentheses by the number of genes encoding them. Enzymes conventionally thought to occur in a given pathway but for which homologs were not found in M. alpina are followed by a question mark. Hexokinase (HK, EC2.7.1.1), glucose-6-phosphate 1-dehydrogenase (G6PD, EC1.1.1.49), 6-phosphogluconolactonase (PGLS, EC3.1.1.31), phosphogluconate dehydrogenase (PGD, EC1.1.1.44), ribose 5-phosphate isomerase (RPIA, EC5.3.1.6), ribulose-5-phosphate-3-epimerase (RPE, EC5.1.3.1), transketolase (TKT, EC2.2.1.1), transaldolase (TALDO, EC2.2.1.2), glucose-6-phosphate isomerase (GPI, EC5.3.1.9), phosphofructokinase (PFK, EC2.7.1.11), fructose-bisphosphatase (FBP, EC3.1.3.11), aldolase A fructose-bisphosphate (ALDOA, EC4.1.2.13), glyceraldehyde 3-phosphate dehydrogenase (GAPDH, EC1.2.1.12), phosphoglycerate kinase (PGK, EC2.7.2.3), triose-phosphate isomerase (TPI, EC5.3.1.1), phosphoglycerate mutase (PGAM, EC5.4.2.1), enolase (ENO, EC4.2.1.11), pyruvate kinase (PK, EC2.7.1.40), lactate dehydrogenase (LDH, EC1.1.1.27), phosphoenolpyruvate carboxykinase (PCK, EC4.1.1.32 and EC4.1.1.49), acetyl-CoA carboxylase (ACC, EC6.4.1.2), malonyl-CoA decarboxylase (MLYCD, EC4.1.1.9), fatty acid synthase (FASN, EC2.3.1.86), acyl-CoA synthetase (ACSL, EC6.2.1.3), acyl-CoA thioesterase (ACOT, EC3.1.2.27), fatty acid elongase (ELOVL, EC2.3.1.-), fatty acid delta 9 desaturase (FADS9, EC1.14.19.1), fatty acid delta 12 desaturase (FADS12, EC1.14.19.6), fatty acid delta 15 desaturase (FADS15, EC1.14.19.-), fatty acid delta 6 desaturase (FADS6, EC1.14.19.3), fatty acid delta 5 desaturase (FADS5, EC1.14.19.-), malate dehydrogenase (MDH, EC1.1.1.37), malic enzyme (ME, EC1.1.1.40), pyruvate carboxylase (PC, EC6.4.1.1), ATP-citrate lyase (ACLY, EC2.3.3.8), pyruvate dehydrogenase (PDH, EC1.2.4.1), dihydrolipoamide acetyltransferase (DLAT, EC2.3.1.12), citrate synthase (CS, EC2.3.3.1), aconitase (ACO, EC4.2.1.3), isocitrate dehydrogenase (IDH, EC1.1.1.41 and EC1.1.1.42), glutamate dehydrogenase (GLUD, EC1.4.1.2 and EC1.4.1.3), 2-oxoglutarate dehydrogenase (OGDH, EC1.2.4.2), dihydrolipoamide succinyltransferase (DLST, EC2.3.1.61), succinyl-CoA ligase (SUCLG, EC6.2.1.4 and EC6.2.1.5), succinate dehydrogenase (SDH, EC1.3.5.1), fumarase (FH, EC4.2.1.2), acetyl-CoA acetyltransferase (ACAT, EC2.3.1.9), hydroxymethylglutaryl-CoA synthase (HMGCS, EC2.3.3.10), 3-hydroxy-3-methylglutaryl-CoA reductase (HMGCR, EC1.1.1.34), mevalonate kinase (MVK, EC2.7.1.36), phosphomevalonate kinase (PMVK, EC2.7.4.2), mevalonate pyrophosphate decarboxylase (MVD, EC4.1.1.33), isopentenyl diphosphate isomerase (IDI, EC5.3.3.2), farnesyl diphosphate synthase (FDPS, EC2.5.1.10), farnesyl-diphosphate farnesyltransferase (FDFT, EC2.5.1.21), squalene epoxidase (SQLE, EC1.14.99.7), cycloartenol synthase (CAS, EC5.4.99.8), delta24-sterol methyltransferase (SMT, EC2.1.1.41), cycloeucalenol cycloisomerase (CEI, EC5.5.1.9), sterol 14-demethylase/cytochrome p450 family 51 (CYP51, EC1.14.13.70), delta14-sterol reductase/(ERG24, EC1.3.1.70), cholestenol isomerase/emopamil binding protein (EBP, EC5.3.3.5), sterol C5 desaturase (SC5DL, EC1.14.21.6), 7-dehydrocholesterol reductase (DHCR7, EC1.3.1.21), lanosterol synthase (LSS, EC5.4.99.7), C4 sterol methyl oxidase (SMO, EC1.14.13.72), hydroxysteroid (3-beta) dehydrogenase (HSD3B, EC1.1.1.170), hydroxysteroid (17-beta) dehydrogenase (HSD17B, EC1.1.1.270), serine palmitoyltransferase (SPTLC, EC2.3.1.50), 3-ketodihydrosphingosine reductase (KDSR, EC1.1.1.102), alkaline ceramidase (ACER, EC3.5.1.23), ceramide synthetase (CERS, EC2.3.1.24), sphingolipid delta-4 desaturase/degenerative spermatocyte homolog (DEGS, EC1.14.-.-), phosphatic acid phosphatase (PPAP, EC3.1.3.4), ceramide kinase (CERK, EC2.7.1.138), sphingomyelin phosphodiesterase (SMPD, EC3.1.4.12), sphingomyelin synthase (SGMS, EC2.7.8.27), UDP-glucose ceramide glucosyltransferase (UGCG, EC2.4.1.80), glucosylceramidase (GLCM, EC3.2.1.45), sphingosine kinase (SPHK, EC2.7.1.91), sphingosine-1-phosphate lyase (SGPL, EC4.1.2.27), CDP-diacylglycerol synthase (CDS, EC2.7.7.41), CDP-diacylglycerol inositol 3-phosphatidyltransferase (CDIPT, EC2.7.8.11), phosphatidylserine synthase (PTDSS, EC2.7.8.8), phosphatidylethanolamine methyltransferase (PEMT, EC2.1.1.17), phosphatidylserine decarboxylase (PISD, EC4.1.1.65), choline/ethanolamine phosphotransferase (CEPT, EC2.7.8.1), phospholipase C (PLC, EC3.1.4.3), glycerate kinase (GLYCTK, EC2.7.1.31), aldehyde dehydrogenase (ALDH, EC1.2.1.3), alcohol dehydrogenase (ADH, EC1.1.1.2), glycerol kinase (GK, EC2.7.1.30), glycerol-3-phosphate dehydrogenase (GPD, EC1.1.1.8), glycero-3-phosphate acyltransferase (GPAT, EC2.3.1.15), 1-acylglycerol-3-phosphate acyltransferase (AGPAT, EC2.3.1.51), phospholipase D (PLD, EC3.1.4.4), diacylglycerol kinase (DGK, EC2.7.1.107), diacylglycerol acyltransferase (DGAT, EC2.3.1.20), phospholipid diacylglycerol acyltransferase (PDAT, EC2.3.1.158), triglyceride lipase (GL, EC3.1.1.3).
Paper: Genome Characterization of the Oleaginous Fungus Mortierella alpina . Lei Wang, et al. PLoS One. 2011;6(12):e28319. PMC3234268, F5
Pathway figure: Genome Characterization of the Oleaginous Fungus Mortierella alpina
